Organism: Homo sapiens
Location: Cytoplasm; cytoskeleton
General function: Involved in actin binding
Specific function: Binds to F-actin in a calcium-independent manner. Has no direct effect on actin depolymerization
Domains: Cofilin_ADF (PF00241)

## Associated metabolites
Calcium

## Gene Ontology
Component: cell part; intracellular
Function: protein binding; binding; cytoskeletal protein binding; actin binding

## References
PMID 14702039, PMID 15489334, PMID 19608861, PMID 12665801, PMID 16097034, PMID 9326934, PMID 11583571, PMID 11297527

Protein: Coactosin-like protein (gene COTL1, UniProt Q14019, HMDBP07619, locus 16q24.1)